Organism: Homo sapiens

Regulation collected from pathway and interaction resources:
PRKG1 (cGMP-dependent protein kinase 1) activates [this gene product] [BEL-Large-Corpus, HPRD, NetworKIN, PhosphoPoint, PhosphoSite, Wang, iPTMnet, phosphoELM; PMID 2168396, 17570479, 15212693, 11723116]
CUL3+RBX1+SKP1 complex inhibits [this gene product] [SIGNOR; PMID 30896450]
PRKACA (cAMP-dependent protein kinase catalytic subunit alpha) activates [this gene product] [CA1, Cui2007, HPRD, PhosphoSite, Wang, iPTMnet, phosphoELM; PMID 15082510]
PRKG2 (cGMP-dependent protein kinase 2) activates [this gene product] [CA1, Cui2007, Wang; PMID 15082510]
RHOBTB1 (Rho-related BTB domain-containing protein 1) inhibits [this gene product] [SIGNOR; PMID 30896450]
Signalling regulators without a cited paper, each acts on [this gene product]: PRKX, PRKY [HPRD, PhosphoSite, phosphoELM]
AR (Androgen receptor) regulates transcription of [this gene product] [HTRIdb; PMID 20610535]
POU3F2 (POU domain, class 3, transcription factor 2) represses transcription of [this gene product] [TRRUST, DoRothEA confidence D; PMID 21215707]
Phosphorylation at Ser50 by PRKG1 [KEA; PMID 2168396]
Phosphorylation at Ser60 by PRKG1 [KEA; PMID 2168396]
Phosphorylation at Ser102 by PRKG1 [BEL-Large-Corpus, HPRD, KEA, PhosphoSite, phosphoELM; PMID 17570479, 2168396, 15212693, 11723116]; PRKACA [HPRD, PhosphoSite, phosphoELM]; PRKX [HPRD, PhosphoSite, phosphoELM]; PRKY [HPRD, PhosphoSite, phosphoELM]

Intercellular roles and location: intracellular, receptor

Target: PDE5A
Identifier: O76074
Protein name: cGMP-specific 3',5'-cyclic phosphodiesterase